Organism: Plasmodium falciparum 3D7
Source: Malaria Parasite Metabolic Pathways (MPMP)

Proteins in the map:
- 1-Cys Prx (EC 1.11.1.15): PF3D7_0802200 (1-cys peroxiredoxin)
- AOP (EC 1.11.1.15): PF3D7_0729200 (1-cys peroxiredoxin)
- GLP1 (EC 1.11.1.15): PF3D7_0304500 (1-cys-glutaredoxin-like protein-1)
- GLP2 (EC 1.8.4.2): PF3D7_0606900 (glutaredoxin-like protein)
- GLP3 (EC 1.11.1.15): PF3D7_0709200 (Cg6 protein glutaredoxin-like protein)
- Glyoxalase I (EC 4.4.1.5): PF3D7_1113700 (glyoxalase I)
- Glyoxalase II (EC 3.1.2.6): PF3D7_0406400 (cytosolic glyoxalase II)
- glyoxalase i-like protein gilp: PF3D7_0604700 (glyoxalase I-like protein gilp)
- GR (EC 1.8.1.7): PF3D7_1419800 (glutathione reductase)
- GR cytosol (EC 1.8.1.7): PF3D7_1419800 (glutathione reductase)
- Grx1 (EC 1.8.4.2): PF3D7_0306300 (glutaredoxin 1)
- GST (EC 2.5.1.18): PF3D7_1419300 (glutathione S-transferase)
- LipDH1 (EC 1.8.1.4): PF3D7_1232200 (dihydrolipoyl dehydrogenase, mitochondrial)
- LipDH2 (EC 1.8.1.4): PF3D7_0815900 (dihydrolipoyl dehydrogenase, apicoplast)
- nPRX (EC 1.11.1.15): PF3D7_1027300 (peroxiredoxin merozoite capping protein 1)
- Plrx: PF3D7_0303600 (plasmoredoxin)
- SOD1 (EC 1.15.1.1): PF3D7_0814900 (superoxide dismutase [Fe])
- SOD2 (EC 1.15.1.1): PF3D7_0623500 (superoxide dismutase [Fe])
- tGloll (EC 3.1.2.6): PF3D7_1205700 (targeted glyoxalase II)
- Tlp1: PF3D7_1462000 (thioredoxin-like protein)
- Tlp2: PF3D7_0925500 (thioredoxin-like protein 2)
- TPx1 (EC 1.11.1.15): PF3D7_1438900 (thioredoxin peroxidase 1)
- TPx2 (EC 1.11.1.15): PF3D7_1215000 (thioredoxin peroxidase 2)
- TPxGI (EC 1.11.1.15): PF3D7_1212000 (glutathione peroxidase-like thioredoxin peroxidase)
- TPxGI cytosol (EC 1.11.1.15): PF3D7_1212000 (glutathione peroxidase-like thioredoxin peroxidase)
- Trx1: PF3D7_1457200 (thioredoxin 1)
- Trx2#: PF3D7_1345100 (thioredoxin 2)
- Trx3: PF3D7_0916100 (thioredoxin 3)
- TrxR (EC 1.8.1.9): PF3D7_0923800 (thioredoxin reductase)
- TrxR cytosol (EC 1.8.1.9): PF3D7_0923800 (thioredoxin reductase)

Pathway name: Compartmentation of redox metabolism

Category: Biochemistry > Redox Metabolism
